DNASE1L1
Organism: Homo sapiens
Identifier: P49184
Protein name: Deoxyribonuclease-1-like 1

Regulation collected from pathway and interaction resources:
AR (Androgen receptor) regulates transcription of DNASE1L1 [HTRIdb; PMID 20610535]
E2F4 (Transcription factor E2F4) regulates transcription of DNASE1L1 [HTRIdb; PMID 17531812]

Intercellular roles and location: ecm, extracellular, intracellular